Possible regulatory effect of DSG2 in endothelial cells
Desmoglein-2 Affects Vascular Function in Moyamoya Disease by Interacting with MMP-9 and Influencing PI3K Signaling. Ajun Wang, et al. Mol Neurobiol. 2024 Feb 7;61(9). PMC11339177, F7

Schematic diagram of the possible regulatory effect of DSG2 in endothelial cells. DSG2 regulates endothelial cell proliferation, migration, tubule formation, and apoptosis by interacting with MMP9 and activating the PI3K signaling pathway, thereby contributing to Moyamoya disease vascular remodeling. MMP-9, matrix metallopeptidase 9; DSG2, desmoglein-2; PI3K, phosphatidylinositol 3-kinase

Automatic matches of the figure's words to Homo sapiens gene names (unchecked): MMP9, DSG2, PIK3CA, PIK3CB, PIK3CD, PIK3CG, PIK3R3, PIK3R4, PIK3R5, PIK3R6, PIK3R1, PIK3R2
